MNXR200238: reaction in the MetaNetX namespace

Reaction: N-[(2R,3R,4R,5S,6R)-2,4-Dihydroxy-6-(hydroxymethyl)-5-[(2S,3S,4S,5S,6R)-3,4,5-trihydroxy-6-[[(2S,3S,4S,5S,6R)-3,4,5-trihydroxy-6-[[(2S,3S,4S,5S,6R)-3,4,5-trihydroxy-6-(hydroxymethyl)oxan-2-yl]oxymethyl]oxan-2-yl]oxymethyl]oxan-2-yl]oxyoxan-3-yl]acetamide + 2 beta-D-mannose = alpha-D-Man-(1->3)-[alpha-D-Man-(1->3)-[alpha-D-Man-(1->6)]-alpha-D-Man-(1->6)]-beta-D-Man-(1->4)-beta-D-GlcNAc + 2 H2O
Mass and charge balanced.
EC numbers: 3.2.1

The same reaction in each source database:
- MetaCyc RXN-23731: Man5GlcNAc + 2 H2O => Man3GlcNAc + 2 beta-D-mannopyranose
